Heart regeneration enabled by tbx20 Drer
GO-CAM causal activity model. Organism: Danio rerio.

Activities:
1. activity of tbx20 [mutant phenotype: PMID 32850848]
   is causally upstream of or within regulation of cardiac muscle tissue regeneration [mutant phenotype: PMID 32850848]

Gene products: tbx20